Immune system response with prophylactic cancer vaccine administration
Prophylactic Cancer Vaccines Engineered to Elicit Specific Adaptive Immune Response. Davis W. Crews, et al. Front Oncol. 2021;11:626463. PMC8044825, F2

Immune system response with prophylactic cancer vaccine administration. Following administration of a cancer vaccine, antigen-presenting cells (APCs) from the innate immune system such as macrophages and dendritic cells (DCs) recognize the injected antigen as foreign via pattern recognition receptors (PRRs), and uptake the antigen. Subsequently, the APCs transport the antigen, migrating to a lymph node and processing and presenting the antigen via major histocompatibility complex (MHC) pathway. Once in the lymph node, an immune synapse will form as the APC presents the antigen to an immature T cell at the T cell receptor (TCR). T cells will be activated by this interaction, with the aid of cytokines and co-stimulatory signals from the APC. Upon activation, T cells proliferate via IL-2 production and differentiate into effector T cells depending on cytokines and MHC type from the APC. These T cells can then contribute to the activation of B cells or travel to distant sites as effector or memory T cells. This primary response following vaccination produces memory cells so that secondary exposure to cancer-associated antigens results in a rapid and robust secondary immune response.
